Uncharacterized outer membrane protein YpjA (ypjA, b2647, UniProt P52143)

Organism: Escherichia coli K-12 MG1655
General function: cell adhesion

Gene Ontology:
Function: cell adhesion; cell outer membrane; integral component of membrane